Relations of Homo sapiens PIGG in KEGG, through Pathway Commons
These relations were computed from reaction records, so a cited paper may support only one of the underlying steps.

PIGG catalyses a step that follows the step catalysed by CEPT1 [PMID 10191259, 12221122, 15208306, 15632136]; CHPT1 [PMID 10191259, 12221122, 15208306, 15632136]; MBOAT1; PEMT; PISD; PLD1; PTDSS2; SELENOI [PMID 10191259, 12221122, 15208306, 15632136].
PIGG catalyses a step that precedes the step catalysed by CEPT1; CHPT1; JMJD7-PLA2G4B; LPCAT4; PEMT; PISD; PLA2G10; PLA2G12A; PLA2G12B; PLA2G1B; PLA2G2A; PLA2G2C; PLA2G2D; PLA2G2E; PLA2G2F; PLA2G3; PLA2G4A; PLA2G4B; PLA2G4E; PLA2G5; PLA2G6; PLB1; PLD1; PTDSS2; SELENOI.